L-Galactono-1,4-lactone (cpd00820) in ModelSEED biochemistry

formula C6H10O6, charge 0, mass 178.0; SMILES O=C1O[C@H]([C@@H](O)CO)[C@@H](O)[C@@H]1O; InChIKey SXZYCXMUPBBULW-NEEWWZBLSA-N

Synonyms: (3S,4S,5R)-5-[(1S)-1,2-dihydroxyethyl]-3,4-dihydroxyoxolan-2-one; L-galactonate-gamma-lactone; L-galactonic acid-g-lactone; L-galactonic acid-gamma-lactone; L-galactono-gamma-lactone

KEGG C01115; MetaCyc CPD-330; ChEBI 17464

Formed in:
- NAD + L-Galactose <=> NADH + H+ + L-Galactono-1,4-lactone (rxn07490, EC 1.1.1.122, 1.1.1.316)
- NAD + beta-L-galactose <=> NADH + H+ + L-Galactono-1,4-lactone (rxn23754, EC 1.1.1.316)
- L-Galactono-1,4-lactone [inside] <=> L-Galactono-1,4-lactone [outside] (rxn31818)
- L-galactono-1,5-lactone <=> L-Galactono-1,4-lactone (rxn48421)
Consumed in:
- 2 Cytochrome c3+ + L-Galactono-1,4-lactone <=> L-Ascorbate + H+ + 2 Cytochrome c2+ (rxn00443, EC 1.3.2.3)
- O2 + L-Galactono-1,4-lactone => H2O2 + L-Ascorbate + H+ (rxn00445, EC 1.3.3.12)
- L-Galactono-1,4-lactone + A <=> D-Galacturonolactone + AH2 (rxn06350)
- H2O + L-Galactono-1,4-lactone => H+ + L-Galactonate (rxn07495, EC 3.1.1.-)
- L-Galactono-1,4-lactone + 2 Cytochromes-C-Oxidized <=> L-Ascorbate + 3 H+ + 2 Cytochromes-C-Reduced (rxn19746, EC 1.3.2.3)
- L-Galactono-1,4-lactone + Acceptor <=> L-Ascorbate + H+ + Donor-H2 (rxn21440)
- L-Galactono-1,4-lactone + 4 Cytochromes-C-Oxidized <=> 4 H+ + Dehydroascorbate + 4 Cytochromes-C-Reduced (rxn23448, EC 1.3.2.3)
- L-Galactono-1,4-lactone + 2 Cytochromes-C <=> L-Ascorbate + 2 Cytochromes-C-Reduced (rxn30675)
- Cytochrome c3+ + L-Galactono-1,4-lactone <=> L-Ascorbate + 2 H+ + Cytochrome c2+ (rxn31398)
- L-Galactono-1,4-lactone + 2 Cytochromes-C-Oxidized <=> L-Ascorbate + 2 H+ + 2 Cytochrome c2+ (rxn32129, EC 1.3.2.3)
- L-Galactono-1,4-lactone + 2 Fe(III)-[cytochrome c] <=> L-Ascorbate + 3 H+ + 2 Fe(II)-[cytochrome c] (rxn48929)
- L-Galactono-1,4-lactone + 4 Fe(III)-[cytochrome c] <=> 5 H+ + L-dehydroascorbate + 4 Fe(II)-[cytochrome c] (rxn50069)